Curated chemical-gene interactions, Comparative Toxicogenomics Database
Organism: Homo sapiens

The compound results in decreased activity of protein:
- KCNH2 (PMID 17042915)

Effects on cell and tissue processes:
- Dobutamine promotes the reaction [the compound results in decreased regulation of blood pressure], in Cardiovascular System (PMID 3824877)
- the compound results in decreased regulation of blood pressure, in Cardiovascular System (PMID 3824877)

Compound: Mesoridazine (MeSH D008653)
